Curated chemical-gene interactions, Comparative Toxicogenomics Database
Organism: Rattus norvegicus

Interactions in context:
- the compound promotes the reaction [lipopolysaccharide, E. coli O26-B6 results in increased expression of and results in increased activity of NOS2 protein] (PMID 10373402)
- the compound promotes the reaction [lipopolysaccharide, E. coli O26-B6 results in increased expression of NOS2 mRNA] (PMID 10373402)
- the compound results in decreased expression of and results in decreased activity of NOS3 protein (PMID 10373402)
- [lipopolysaccharide, E. coli O26-B6 co-treated with the compound] results in decreased expression of and results in decreased activity of NOS3 protein (PMID 10373402)

Compound: hard metal (MeSH C080121)
